# ADP-ribosyl cyclase/cyclic ADP-ribose hydrolase
EC 3.2.2.6
Class: Hydrolases > Glycosylases > Hydrolysing N-glycosyl compounds
Systematic name: NAD+ glycohydrolase (cyclic ADP-ribose-forming)
Also called: NAD+ nucleosidase; NADase (ambiguous); DPNase (ambiguous); DPN hydrolase (ambiguous); NAD hydrolase (ambiguous); nicotinamide adenine dinucleotide nucleosidase (ambiguous); NAD glycohydrolase (misleading); NAD nucleosidase (ambiguous); nicotinamide adenine dinucleotide glycohydrolase (misleading); CD38 (gene name); BST1 (gene name)

## Reaction
- NAD+ + H2O = ADP-D-ribose + nicotinamide (overall reaction)
- (1a) NAD+ = cyclic ADP-ribose + nicotinamide
- (1b) cyclic ADP-ribose + H2O = ADP-D-ribose

## Reactions in KEGG
- NAD+ + H2O <=> Nicotinamide + ADP-ribose (R00102)
- NAD+ <=> Cyclic ADP-ribose + Nicotinamide + H+ (R10629)
- Cyclic ADP-ribose + H2O <=> ADP-ribose (R10630)

## Substrates
- NAD+; H2O; cyclic ADP-ribose

## Products
- ADP-D-ribose; nicotinamide; cyclic ADP-ribose

## Pathways
- Nicotinate and nicotinamide metabolism (map00760)
- Metabolic pathways (map01100)

## Comment
- This multiunctional enzyme acts on NAD+, catalysing both the synthesis and hydrolysis of cyclic ADP-ribose, a calcium messenger that can mobilize intracellular Ca2+ stores and activate Ca2+ influx to regulate a wide range of physiological processes. In addition, the enzyme also catalyses EC 2.4.99.20, 2'-phospho-ADP-ribosyl cyclase/2'-phospho-cyclic-ADP-ribose transferase. It is also able to act on beta-nicotinamide D-ribonucleotide. cf. EC 3.2.2.5, NAD+ glycohydrolase.

## Orthologs
- ADP-ribosyl cyclase 1 (CD38, K01242): human BST1, CD38
- NAD(+) hydrolase SARM1 (SARM1, SAMD2, K27536): human SARM1
- ADP-ribosyl cyclase 2 (BST1, CD157, K18152): human BST1

## History
- EC 3.2.2.6 created 1961, modified 2004, modified 2014, modified 2018

## References
- Imai T. Purification and characterization of a pyridine nucleotide glycohydrolase from rabbit spleen. J Biochem 106:928-37 (1989) PMID:2613697
- Howard M et al. Formation and hydrolysis of cyclic ADP-ribose catalyzed by lymphocyte antigen CD38. Science 262:1056-9 (1993) PMID:8235624
- Takasawa S et al. Synthesis and hydrolysis of cyclic ADP-ribose by human leukocyte antigen CD38 and inhibition of the hydrolysis by ATP. J Biol Chem 268:26052-4 (1993) PMID:8253715
- Tohgo A et al. Essential cysteine residues for cyclic ADP-ribose synthesis and hydrolysis by CD38. J Biol Chem 269:28555-7 (1994) PMID:7961800
- Fryxell KB et al. Functional expression of soluble forms of human CD38 in Escherichia coli and Pichia pastoris. Protein Expr Purif 6:329-36 (1995) PMID:7663169
- Yamamoto-Katayama S et al. Crystallographic studies on human BST-1/CD157 with ADP-ribosyl cyclase and NAD glycohydrolase activities. J Mol Biol 316:711-23 (2002) PMID:11866528
- Liu Q et al. Crystal structure of human CD38 extracellular domain. Structure 13:1331-9 (2005) PMID:16154090
